Reaction: tryprostatin B + a reduced flavin + O2 = 6-hydroxytryprostatin B + an oxidized flavin + H2O
Not balanced or not checked.
Compounds:
- tryprostatin B (MNXM1100309; chebi:72760), C21H25N3O2, charge 0, SMILES CC(C)=CCC1=C(C[C@@H]2NC(=O)[C@@H]3CCCN3C2=O)C2=C(C=CC=C2)N1
- a reduced flavin (MNXM728238; chebi:62787), C12H11N4O2*, charge 0, SMILES [*]N1C2=CC(C)=C(C)C=C2NC2=C1NC(=O)NC2=O
- O2 (MNXM735438; chebi:15379), O2, charge 0, SMILES O=O
- 6-hydroxytryprostatin B (MNXM1100310; chebi:72762), C21H25N3O3, charge 0, SMILES CC(C)=CCC1=C(C[C@@H]2NC(=O)[C@@H]3CCCN3C2=O)C2=C(C=C(O)C=C2)N1
- an oxidized flavin (MNXM729100; chebi:60531), C12H8N4O2*, charge -1, SMILES [*]N1C2=CC(C)=C(C)C=C2N=C2C(=O)[N-]C(=O)N=C21
- H2O (WATER; mnx:WATER), H2O, charge 0, SMILES [H]O[H]

The same reaction in each source database:
- MetaCyc: tryprostatin B + a reduced [NADPH-hemoprotein reductase] + dioxygen => 6-hydroxytryprostatin B + an oxidized [NADPH-hemoprotein reductase] + H2O

Names: tryprostatin B 6-hydroxylase
EC numbers: 1.14.14.118 (tryprostatin B 6-hydroxylase)
Source identifiers: MetaCyc RXN-14413
MetaNetX MNXR150802
